Pathway figure: Relationship of alpha-synuclein to mitochondrial dynamics and quality control
Paper: The relationship of alpha-synuclein to mitochondrial dynamics and quality control. Naomi J. Thorne, et al. Front Mol Neurosci. 2022;15:947191. PMC9462662, F2
Candidate Homo sapiens genes, from OCR of the figure and alias matching: SNAP29, SNAR-E, HLA-DRB1, OPTN, PINK1

Caption: Alterations in alpha-synuclein function may impact mitochondrial quality control pathways. Alpha-synuclein function and its aggregation may have an impact at multiple levels during both mitophagy and the mitochondrial-derived vesicle pathway. (1) MDV formation: Drp1 and Miro proteins are required for mitochondrial-derived vesicle (MDV) fission from the mitochondrion in response to local oxidative damage, which may be directly influenced by alterations in alpha-synuclein (α-syn) function. Alpha-synuclein oligomers can stabilize Miro on the mitochondrial membrane and modulate Drp1 localization, although the precise impact of alpha-synuclein-induced alterations in Drp1 function is still a point of contention (indicated in gray). (2) MDV trafficking: Oligomeric species of alpha-synuclein may downregulate Parkin expression and alter its localization, which could have negative impacts on MDV formation and trafficking to the lysosome. (3) Mitophagosome formation: Mitophagy requires the action of PINK1 and Parkin to trigger the ubiquitylation of outer membrane proteins which leads to the recruitment of autophagy receptors, including NDP52 and OPTN, which facilitate the capture of damaged mitochondria within a phagophore, which matures into a mitophagosome. Alpha-synuclein may impact this process through alterations in Parkin activity and by inhibiting the recruitment of Atg9-positive vesicles which are required for autophagosomal membrane expansion. (4) Mitophagosome trafficking: Through interactions with spectrin, overexpression and accumulation of alpha-synuclein oligomers alters actin cytoskeletal dynamics resulting in its aberrant stabilization, which may negatively impact the maturation and trafficking of mitophagosomes required for endosomal and lysosomal fusion. (5) Lysosomal fusion: To enable cargo degradation, the mitophagosome requires the action of SNARE protein complexes to facilitate lysosomal fusion. Pathogenic overexpression of alpha-synuclein may alter SNAP29 activity, thus influencing the ability of mitophagosomes to fuse with lysosomes. In addition, accumulation of monomeric and oligomeric species of alpha-synuclein within lysosomes alters their activity, which may result in negative impacts on cargo degradation in both the mitophagy and MDV pathways.
